Organism: Methylobacterium sp. (strain 4-46)

Sub-pathway: L-isoleucine from 2-oxobutanoate
Step 2 of 4: Ketol-acid reductoisomerase (NADP(+)), gene ilvC (M446_3416), UniProt B0U8N5, EC 1.1.1.86
  (2R)-2,3-dihydroxy-3-methylbutanoate + NADP(+) = (2S)-2-acetolactate + NADPH + H(+) [RHEA:22068]
  (2R,3R)-2,3-dihydroxy-3-methylpentanoate + NADP(+) = (S)-2-ethyl-2-hydroxy-3-oxobutanoate + NADPH + H(+) [RHEA:13493]
  Cofactors: Mg(2+)
  Evidence for the pathway: by sequence model

Pathway: L-isoleucine biosynthesis (amino-acid biosynthesis) in Methylobacterium sp. (strain 4-46).
